Pathway figure: Natural Metabolites as Modulators of Sensing and Signaling Mechanisms: Unlocking Anti-Ovarian Cancer Potential
Paper: Natural Metabolites as Modulators of Sensing and Signaling Mechanisms: Unlocking Anti-Ovarian Cancer Potential. Megha Verma, et al. Biomedicines. 2025 Aug;13(8). PMC12383476, F16
Text mining of the figure suggests these Homo sapiens genes: MTOR, STAT3, BAX

Caption: Anticancer effects of baicalein through the modulation of cell signaling pathways
